# Razupenem (USAN/INN)
KEGG drug D09658

Properties:
* Formula: C18H21N3O4S2
* Exact mass: 407.0973
* Mol weight: 407.51

Efficacy:
* Antibacterial, Cell wall biosynthesis inhibitor

Interactions:
* Drug interaction

Class:
* Antibacterial
* DG01710  beta-Lactam antibiotic
* DG01713  Penicillin skeleton group
* DG01458  Carbapenem

Classification:
* Drug groups > Antibacterial > DG01710  beta-Lactam antibiotic > DG01713  Penicillin skeleton group > DG01458  Carbapenem
* Antimicrobials > Antibacterials > Cell wall biosynthesis inhibitor, beta-lactam > Carbapenem

Comment:
* beta-Lactam, carbapenem

Cross-references:
* CAS: 426253-04-5
* PubChem: 124490398
* LigandBox: D09658
